MNXR95132: Arabinose-5-phosphate isomerase

Reaction: D-arabinose 5-phosphate (MNXM1137677) = D-ribulose 5-phosphate (MNXM145)
Mass and charge balanced.
Compounds:
- D-arabinose 5-phosphate (MNXM1137677; chebi:57693), C5H9O8P, charge -2, SMILES O=C[C@@H](O)[C@H](O)[C@H](O)COP(=O)([O-])[O-]
- D-ribulose 5-phosphate (MNXM145; chebi:58121), C5H9O8P, charge -2, SMILES O=C(CO)[C@H](O)[C@H](O)COP(=O)([O-])[O-]
EC numbers: 5.3.1.13 (arabinose-5-phosphate isomerase)

The same reaction in each source database:
- BiGG A5PISO (Arabinose-5-phosphate isomerase): D-Arabinose 5-phosphate = D-Ribulose 5-phosphate
- KEGG R01530 (D-arabinose-5-phosphate aldose-ketose-isomerase): D-Arabinose 5-phosphate <=> D-Ribulose 5-phosphate
- MetaCyc DARAB5PISOM-RXN: aldehydo-D-arabinose 5-phosphate <=> D-ribulose 5-phosphate
- Rhea 23104: D-arabinose 5-phosphate = D-ribulose 5-phosphate
- SABIO-RK 1696: D-Arabinose 5-phosphate = D-Ribulose 5-phosphate
- ModelSEED rxn01117 (D-arabinose-5-phosphate aldose-ketose-isomerase; D-Arabinose-5-phosphate ketol-isomerase; D-arabinose-5-phosphate ketol-isomerase; R01530; arabinose phosphate isomerase; arabinose-5-phosphate isomerase; arabinose-5-phosphateisomerase; phosphoarabinoisomerase): D-Arabinose5-phosphate = D-Ribulose5-phosphate
- ModelSEED rxn32027 (D-arabinose-5-phosphate aldose-ketose-isomerase; D-Arabinose-5-phosphate ketol-isomerase; D-arabinose-5-phosphate ketol-isomerase; arabinose phosphate isomerase; arabinose-5-phosphate isomerase; arabinose-5-phosphateisomerase; phosphoarabinoisomerase; rxn241_m): D-Ribulose5-phosphate = D-Arabinose5-phosphate
- ModelSEED rxn32028 (D-arabinose-5-phosphate aldose-ketose-isomerase; D-Arabinose-5-phosphate ketol-isomerase; D-arabinose-5-phosphate ketol-isomerase; arabinose phosphate isomerase; arabinose-5-phosphate isomerase; arabinose-5-phosphateisomerase; phosphoarabinoisomerase; rxn241_p): D-Ribulose5-phosphate = D-Arabinose5-phosphate
- ModelSEED rxn32044 (D-arabinose-5-phosphate aldose-ketose-isomerase; D-Arabinose-5-phosphate ketol-isomerase; D-arabinose-5-phosphate ketol-isomerase; arabinose phosphate isomerase; arabinose-5-phosphate isomerase; arabinose-5-phosphateisomerase; phosphoarabinoisomerase; rxn241_x): D-Ribulose5-phosphate = D-Arabinose5-phosphate
- VMH A5PISO: D-ribulose 5-phosphate(2-) => D-Arabinose 5-phosphate
